# reactive chlorine resistance protein B
KEGG ortholog K21740
Symbol: rclB

Functional classification
KEGG Orthology (KO) > Not Included in Pathway or Brite > Poorly characterized > General function prediction only

Genes in model organisms
Escherichia coli K-12 MG1655: rclB

References
Parker BW et al. The RclR protein is a reactive chlorine-specific transcription factor in Escherichia coli. J Biol Chem 288:32574-84 (2013) PMID:24078635
